Regulon: PaaR regulon
Species: Saccharopolyspora erythraea NRRL 2338
Database: RegPrecise 3
Biological process: Phenylacetic acid degradation
Effector: Phenylacetyl-CoA
Regulator family: TetR
Regulator locus tag: SACE_3541
Regulog: PaaR - Actinobacteria
Regulator type: Transcription factor
Regulation mode: repressor
Size: 8 genes in 2 operons
Method: comparative genomics reconstruction; positions are relative to the first gene's start codon

Regulated operons:
Operon paaZ-paaA-paaB-paaC-paaD-paaE
  Sites: ACTGACCGAGTAGTCGGTTATT at -186 (score 5.6); CGTTACCGAACGAACGGTCGGT at -52 (score 5.8)
  paaZ (SACE_3543): Aldehyde dehydrogenase (EC 1.2.1.3), PaaZ
  paaA (SACE_3544): Phenylacetate-CoA oxygenase, PaaA subunit
  paaB (SACE_3545): Phenylacetate-CoA oxygenase, PaaB subunit
  paaC (SACE_3546): Phenylacetate-CoA oxygenase, PaaC subunit
  paaD (SACE_3547): Phenylacetate-CoA oxygenase, PaaD subunit
  paaE (SACE_3548): Probable phenylacetic acid degradation NADH oxidoreductase paaE (EC 1.-.-.-)
Operon paaK-paaR
  Sites: TTTTACCGACCGTTCGTTCGGT at -232 (score 5.2); AATAACCGACTACTCGGTCAGT at -94 (score 5.5)
  paaK (SACE_3542): Phenylacetate-coenzyme A ligase (EC 6.2.1.30)
  paaR (SACE_3541): Transcriptional regulator of phenylacetic acid degradation, TetR family
